MNXR132960: long-chain-acyl-CoA dehydrogenase

Reaction: (2E)-hexadecenoyl-CoA (MNXM1104633) + Ferrocenium hexafluorophosphate (MNXM162428) = hexadecanoyl-CoA (MNXM1106160) + Ferricenium hexafluorophosphate (MNXM162427)
Not balanced or not checked.
Compounds:
- (2E)-hexadecenoyl-CoA (MNXM1104633; chebi:61526), C37H60N7O17P3S, charge -4, SMILES CCCCCCCCCCCCC/C=C/C(=O)SCCNC(=O)CCNC(=O)[C@H](O)C(C)(C)COP(=O)([O-])OP(=O)([O-])OC[C@H]1O[C@@H](N2C=NC3=C2N=CN=C3N)[C@H](O)[C@@H]1OP(=O)([O-])[O-]
- Ferrocenium hexafluorophosphate (MNXM162428; sabiorkM:20754)
- hexadecanoyl-CoA (MNXM1106160; chebi:57379), C37H62N7O17P3S, charge -4, SMILES CCCCCCCCCCCCCCCC(=O)SCCNC(=O)CCNC(=O)[C@H](O)C(C)(C)COP(=O)([O-])OP(=O)([O-])OC[C@H]1O[C@@H](N2C=NC3=C2N=CN=C3N)[C@H](O)[C@@H]1OP(=O)([O-])[O-]
- Ferricenium hexafluorophosphate (MNXM162427; sabiorkM:20753), C10H10Fe, charge 1, SMILES C1=C[CH-]C=C1.C1=C[CH-]C=C1.[Fe+3]
EC numbers: 1.3.8.8 (long-chain-acyl-CoA dehydrogenase)

The same reaction in each source database:
- SABIO-RK 6806: Palmitoyl-CoA + Ferricenium hexafluorophosphate = trans-Hexadec-2-enoyl-CoA + Ferrocenium hexafluorophosphate
